EC 6.5.1.9: cyclic 2,3-diphosphoglycerate synthase

Reaction catalysed:
- (2R)-2,3-bisphosphoglycerate + ATP + H(+) = cyclic (2R)-2,3-bisphosphoglycerate + ADP + phosphate
Comments:
- The enzyme is present in a number of methanogenic archaeal genera that accumulate cyclic 2,3-bisphosphoglycerate as a thermoprotectant.
- Activity is stimulated by potassium ions.
Class: Ligases (EC 6.-.-.-) > Forming phosphoric ester bonds (EC 6.5.-.-) > Forming phosphoric ester bonds (EC 6.5.1.-)
Rhea reactions: (2R)-2,3-bisphosphoglycerate + ATP + H(+) = cyclic (2R)-2,3-bisphosphoglycerate + ADP + phosphate (RHEA:42412)

Swiss-Prot proteins (13 in 13 organisms):
- Methanobrevibacter smithii (strain ATCC 35061 / DSM 861 / OCM 144 / PS): cpgS (A5UJB8)
- Methanopyrus kandleri (strain AV19 / DSM 6324 / JCM 9639 / NBRC 100938): cpgS (Q8TY02)
- Methanosphaera stadtmanae (strain ATCC 43021 / DSM 3091 / JCM 11832 / MCB-3): cpgS (Q2NHT6)
- Methanothermobacter thermautotrophicus (strain ATCC 29096 / DSM 1053 / JCM 10044 / NBRC 100330 / Delta H) (Methanobacterium thermoautotrophicum): cpgS (O26325)
- Methanothermus fervidus (strain ATCC 43054 / DSM 2088 / JCM 10308 / V24 S): cpgS (O93732)
- Pyrococcus abyssi (strain GE5 / Orsay): cpgS (Q9V2C5)
- Pyrococcus furiosus (strain ATCC 43587 / DSM 3638 / JCM 8422 / Vc1): cpgS (Q8U4K6)
- Pyrococcus horikoshii (strain ATCC 700860 / DSM 12428 / JCM 9974 / NBRC 100139 / OT-3): cpgS (O74083)
- Rubrobacter xylanophilus (strain DSM 9941 / JCM 11954 / NBRC 16129 / PRD-1): cpgS (Q1AVG0)
- Thermococcus gammatolerans (strain DSM 15229 / JCM 11827 / EJ3): cpgS (C5A4R5)
- Thermococcus kodakarensis (strain ATCC BAA-918 / JCM 12380 / KOD1) (Pyrococcus kodakaraensis (strain KOD1)): cpgS (Q5JDW8)
- Thermococcus onnurineus (strain NA1): cpgS (B6YVF3)
- Thermococcus sibiricus (strain DSM 12597 / MM 739): cpgS (C6A0T3)
